Ortholog: xenopsin/levitide
KEGG ortholog K29270
Symbol: LEVI
